PDCL3 (Homo sapiens): relations recorded in Comparative Toxicogenomics Database
This database curates links between chemicals and genes. Its gene-to-gene pairs are inferred by rule, often only because both genes are linked to the same chemical, so the cited papers may not show a direct effect.

PDCL3 has its expression controlled by FGF2 [PMID 37664457].
PDCL3 is affected by Arsenic Trioxide [PMID 30093655]; N(alpha)-methyl-L-tryptophan [PMID 31054353]; all-trans-retinoic acid [PMID 30093655, 33167477]; atrazine [PMID 22378314]; benzatropine [PMID 34122009]; bisphenol A [PMID 37567409]; cannabidiol [PMID 27932991]; cisplatin [PMID 27392435]; cobalt dichloride [PMID 19376846]; dicrotophos [PMID 28302478]; hydrogen peroxide [PMID 21179406]; ivermectin [PMID 32959892]; lead(0) [PMID 28903495]; phenethyl isothiocyanate [PMID 26678675]; progesterone [PMID 18037150].